Organisms with evidence: Humulus lupulus
Source: PlantCyc 17.0

Reaction steps:
1. ATP + 2-methylbutanoate + coenzyme A => pyrophosphate + AMP + (2S)-2-methylbutanoyl-CoA (EC 6.2.1.1)
   enzyme: 2-methylbutanoate--CoA ligase [Humulus lupulus], encoded by CCL4; evidence: PMID 23300257. Note: Branched short-chain acyl-CoAs (isobutanoyl-CoA, 2-methylbutanoyl-CoA and isovaleryl-CoA), derived from the degradation of branched-chain amino acids, are essential building blocks for the biosynthesis of bitter acids in the glandular trichomes of hops. The CCL4 gene encodes a carboxyl CoA ligase that specifically utilizes isobutanoate and 2-methylbutanoate. It is expressed strongly in glandular trichomes and localized to the cytoplasm. Over-expression of the gene with the VPS gene (encoding 2-acylphloroglucinol synthase) in yeast in the presence of isobutanoate and 2-methylbutanoate led to significant production of the acylphloroglucinols phlorisobutanophenone and phlormethylbutanophenone, respectively, both of which are direct precursors for bitter acid biosynthesis.
2. (2S)-2-methylbutanoyl-CoA + malonyl-CoA + H+ => phlormethylbutanophenone + CO2 + coenzyme A (EC 2.3.1.156)
   enzyme: phlormethylbutanophenone synthase [Humulus lupulus], gene not recorded; evidence: PMID 10336650, 11272819, 15170123. Note: An enzyme was isolated from the glands of hop (Humulus lupulus) inflorescences and cones. This enzyme was purified to homogeneity and shown to catalyze the formation of phlorisovalerophenone and phlorisobutyrophenone from the condensation of malonyl-CoA with isovaleryl-CoA and isobutyryl-CoA, respectively. Although the enzyme can use both substrates as starter molecules, it does show a preference for isovaleryl-CoA. A more recent study also showed that the condensation of malonyl-CoA with isovaleryl-CoA also led to the formation of 6-isobutyl-4-hydroxy-2-pyrone, and 6-(4-methyl-2-oxopentyl)-4-hydroxy-2-pyrone. Additionally, when p-coumaryl-CoA is used as start substrate instead of isovaleryl-CoA, the enzyme was also shown to produce 4-coumaroyltriacetate lactone. Although the initial study describing the enzyme did provide a partial protein sequence, it is only in a later study that the gene encoding the enzyme was isolated. The enzyme appears to be formed of a homodimer.
3. prenyl pyrophosphate + phlormethylbutanophenone => pyrophosphate + 4-prenylphlormethylbutanophenone + H+ (EC 2.5.1.136)
   enzyme: phlormethylbutanophenone dimethylallyltransferase [Humulus lupulus], encoded by PT1L. Note: Using protein extracts from Humulus lupulus flowers and cones, the sequential prenylation of phlorisobutanophenone was demonstrated. This compound is first prenylation to form 4-prenylphlorisobutyrophenone which is further prenylated to produce deoxycohumulone. To this day, it remains uncertain whether the two sequential prenylation reactions are catalyzed by a single or two different prenyltransferases. Interestingly, compared to other prenyltransferases, hop prenyltransferases are soluble rather than microsomal. Using protein extracts from Humulus lupulus flowers and cones, the sequential prenylation of phlorisovalerophenone was demonstrated. This compound is first prenylation to form 4-prenylphlorisovalerophenone which is further prenylated to produce deoxyhumulone. To this day, it remains uncertain whether the two sequential prenylation reactions are catalyzed by a single or two different prenyltransferases. Interestingly, compared to other prenyltransferases, hop prenyltransferases are soluble rather than microsomal.
4. prenyl pyrophosphate + 4-prenylphlormethylbutanophenone => pyrophosphate + deoxyadlupulone (EC 2.5.1.137)
   enzyme: 4-prenylphlormethylbutanophenone 6-prenyltransferase [Humulus lupulus], encoded by PT2. Note: Using protein extracts from Humulus lupulus flowers and cones, the sequential prenylation of phlorisovalerophenone was demonstrated. This compound is first prenylation to form 4-prenylphlorisovalerophenone which is further prenylated to produce deoxyhumulone. To this day, it remains uncertain whether the two sequential prenylation reactions are catalyzed by a single or two different prenyltransferases. Interestingly, compared to other prenyltransferases, hop prenyltransferases are soluble rather than microsomal. Using protein extracts from Humulus lupulus flowers and cones, the sequential prenylation of phlorisobutanophenone was demonstrated. This compound is first prenylation to form 4-prenylphlorisobutyrophenone which is further prenylated to produce deoxycohumulone. To this day, it remains uncertain whether the two sequential prenylation reactions are catalyzed by a single or two different prenyltransferases. Interestingly, compared to other prenyltransferases, hop prenyltransferases are soluble rather than microsomal.
5. deoxyadlupulone + dioxygen + a reduced two electron carrier => adhumulone + H2O + an oxidized electron carrier (EC 1.14.99.M4)
   enzyme: deoxyadhumulone hydroxylase [Humulus lupulus], gene not recorded. Note: This protein has not been purified. In fact, the exact nature of the 'factor' allowing for the conversion of deoxyhumulone into humulone has not been irrevocably established but several characteristics suggest it is a protein (e.g. loss of activity after prolonged storage and heating, solubilization in protein fraction after size exclusion, optimum at 25-30 degree C and pH 7 ).
6. prenyl pyrophosphate + deoxyadlupulone => pyrophosphate + adlupulone (EC 2.5.1.137)
   enzyme: deoxyadlupulone 6-prenyltransferase [Humulus lupulus], encoded by PT2. Note: Using protein extracts from Humulus lupulus flowers and cones, the sequential prenylation of phlorisovalerophenone was demonstrated. This compound is first prenylation to form 4-prenylphlorisovalerophenone which is further prenylated to produce deoxyhumulone. To this day, it remains uncertain whether the two sequential prenylation reactions are catalyzed by a single or two different prenyltransferases. Interestingly, compared to other prenyltransferases, hop prenyltransferases are soluble rather than microsomal. Using protein extracts from Humulus lupulus flowers and cones, the sequential prenylation of phlorisobutanophenone was demonstrated. This compound is first prenylation to form 4-prenylphlorisobutyrophenone which is further prenylated to produce deoxycohumulone. To this day, it remains uncertain whether the two sequential prenylation reactions are catalyzed by a single or two different prenyltransferases. Interestingly, compared to other prenyltransferases, hop prenyltransferases are soluble rather than microsomal.
   follows step 4

Genes (3): CCL4, PT1L, PT2

The pathway described above is: adlupulone and adhumulone biosynthesis

Identifier: PWY-7857
Pathway class: Terpenophenolic Biosynthesis
Part of: superpathway of bitter acids biosynthesis
Linked pathways: malonyl-CoA -> fatty acid biosynthesis initiation (type II)
Expected taxonomic range: Cannabaceae
References: PMID 25564559, 15953717, 23300257, 10406953

Summary:
General Background The ripe cones of the hop (Humulus lupulus) plant are covered with glandular hairs containing a mixture of essential oil and bitter acids. These compounds are commercially important. In addition to their great importantce for the beer brewing industry, having a major effect on the final aroma and taste of beer, they also have antimicrobial, antifungal and antifeedant activities. The bitter acids that are synthesized by the hop fall into two types: the α acids, which contain two prenyl side chains, and the β acids, which contain three such chains. The former group is of particular importance for the brewing industry as they are transformed during the brewing process into iso-α bitter acids, such as iso-humulone and iso-cohumulone, which contribute to the bitter taste of beer [PMID 15953717]. About This Pathway The pathway described here shows the biosynthesis of the α acid adhumulone and the β acid adlupulone. The first commited step of the pathway, leading to the formation of the 2-acyl-phloroglucinol derivative phlormethylbutanophenone, is catalyzed by the chalcone synthase-like enzyme EC 2.3.1.156, phloroisovalerophenone synthase, using 2-methylbutanoyl-CoA as the starter molecule. The 2-methylbutanoyl-CoA was shown to be derived from 2-methylbutanoate by isobutanoate/2-methylbutanoate--CoA ligase, encoded by the CCL4 gene [PMID 23300257]. The next steps consist of prenylations catalyzed by two different prenyltransferases [PMID 22166201, 25564559]. The prenyl moieties are provided by dimethylallyl diphosphate that predominantly originates from the methylerythritol phosphate pathway I, although a small fraction has been shown to derive from the mevalonate pathway [PMID 10406953]. Following an initial prenylation at position 4 by EC 2.5.1.136, 2-acylphloroglucinol 4-prenyltransferase, a second prenylation, catalyzed by EC 2.5.1.137, 2-acyl-4-prenylphloroglucinol 6-prenyltransferase, adds a second prenyl side chain at position 6. If the same enzyme adds a third prenyl chain at position 6, adlupulone is formed. If, instead, a monooxygenation occurs, adhumulone is formed. Since the identity of the oxygenase is not known yet, this last step of the pathway is not well understood.
